PRAME: innate immunity interactions
Curated in InnateDB. Organism: Homo sapiens.

- ZNF562 interacts with PRAME (physical association). anti tag coimmunoprecipitation, epithelial cell, embryonic kidney cell line, PMID 26186194